Regulon: SO4705 regulon
Species: Shewanella amazonensis SB2B
Database: RegPrecise 3
Regulator family: XRE
Regulator locus tag: Sama_0680
Regulog: SO4705 - Shewanellaceae
Regulator type: Transcription factor
Regulation mode: repressor
Size: 2 genes in 2 operons
Method: comparative genomics reconstruction; positions are relative to the first gene's start codon

Regulated operons:
- SO4706. Site: TTGTAGTAAAAAATAACATAGACTAAAA at -119 (score 6.6). Genes: SO4706 (Sama_0681): Malate synthase-related protein.
- SO4705. Site: TTTTAGTCTATGTTATTTTTTACTACAA at -65 (score 6.6). Genes: SO4705 (Sama_0680): transcriptional regulator, XRE family.
